Type: protein
Organism: Homo sapiens

Curated causal relations that act on it:
1. CDK8 (Cyclin-dependent kinase 8) down-regulates [this protein] by phosphorylation at Ser304 (YEDDDYVsKKSKHEE), Ser5 (sSQKRHWT).
  Evidence (PMID 10993082; Homo sapiens): Cdk8 phosphorylates mammalian cyclin h in the vicinity of its functionally unique amino-terminal and carboxy-terminal alpha-helical domains. This phosphorylation represses both the ability of tfiih to activate transcription and its ctd kinase activity
  Evidence (PMID 10993082; Homo sapiens): Here we show that cdk8/cyclin c can regulate transcription by targeting the cdk7/cyclin h subunits of the general transcription initiation factor iih (tfiih). cdk8 phosphorylates mammalian cyclin h in the vicinity of its functionally unique amino-terminal and carboxy-terminal alpha-helical domains. This phosphorylation represses both the ability of tfiih to activate transcription and its ctd kinase activity. In addition, mimicking cdk8 phosphorylation of cyclin h in vivo has a dominant-negative effect on cell growth.
2. CKM complex (complex: CCNC, CDK8, MED13L, MED12, MED13) down-regulates the activity of [this protein] by phosphorylation at Ser304 (YEDDDYVsKKSKHEE), Ser5 (sSQKRHWT).
  Evidence (PMID 10993082; Homo sapiens): Cdk8 phosphorylates mammalian cyclin h in the vicinity of its functionally unique amino-terminal and carboxy-terminal alpha-helical domains. This phosphorylation represses both the ability of tfiih to activate transcription and its ctd kinase activity
  Evidence (PMID 10993082; Homo sapiens): Here we show that cdk8/cyclin c can regulate transcription by targeting the cdk7/cyclin h subunits of the general transcription initiation factor iih (tfiih). cdk8 phosphorylates mammalian cyclin h in the vicinity of its functionally unique amino-terminal and carboxy-terminal alpha-helical domains. This phosphorylation represses both the ability of tfiih to activate transcription and its ctd kinase activity. In addition, mimicking cdk8 phosphorylation of cyclin h in vivo has a dominant-negative effect on cell growth.

Regulated entity: CCNH
Identifier: P51946
Protein name: Cyclin-H